Pathway: L-serine biosynthesis
Organism: Bacillus subtilis (strain 168)

Class: Amino-acid biosynthesis

Sub-pathway: L-serine from 3-phospho-D-glycerate
Step 1 of 3: D-3-phosphoglycerate dehydrogenase, gene serA (BSU23070), UniProt P35136, EC 1.1.1.95, 1.1.1.399
  (2R)-3-phosphoglycerate + NAD(+) = 3-phosphooxypyruvate + NADH + H(+) [RHEA:12641]
  (R)-2-hydroxyglutarate + NAD(+) = 2-oxoglutarate + NADH + H(+) [RHEA:49612]
  Regulation: In bacteria displays feedback inhibition by L-serine.
  Function: Catalyzes the reversible oxidation of 3-phospho-D-glycerate to 3-phosphonooxypyruvate, the first step of the phosphorylated L-serine biosynthesis pathway. Also catalyzes the reversible oxidation of 2-hydroxyglutarate to 2-oxoglutarate.
Step 2 of 3: Phosphoserine aminotransferase, gene serC (BSU10020), UniProt P80862, EC 2.6.1.52
  O-phospho-L-serine + 2-oxoglutarate = 3-phosphooxypyruvate + L-glutamate [RHEA:14329]
  4-(phosphooxy)-L-threonine + 2-oxoglutarate = (R)-3-hydroxy-2-oxo-4-phosphooxybutanoate + L-glutamate [RHEA:16573]
  Cofactors: pyridoxal 5'-phosphate
  Location: Cytoplasm
Step 3 of 3: Phosphoserine phosphatase, gene serB (BSU28940), UniProt P94512, EC 3.1.3.3
  O-phospho-L-serine + H2O => L-serine + phosphate [RHEA:21208] PMID:28189581
  O-phospho-D-serine + H2O => D-serine + phosphate [RHEA:24873] PMID:28189581
  Cofactors: Mg(2+), Co(2+)
  Function: Catalyzes the last step of the phosphorylated serine biosynthetic pathway, i.e. dephosphorylation of O-phospho-L-serine to form L-serine. To a lesser extent, is also able to dephosphorylate phosphothreonine, phosphoethanolamine, and histidinol phosphate in vitro.
  Evidence for the pathway: experimental (PMID:28189581)
